cis-Δ3-decenoyl-ACP (Acyl carrier protein, acpP, UniProt P0A6A8)

Organism: Escherichia coli K-12

Function
Carrier of the growing fatty acid chain in fatty acid biosynthesis.